Curated chemical-gene interactions, Comparative Toxicogenomics Database
Organism: Homo sapiens

The compound affects the activity of protein:
- ABCB1 (PMID 15788683)

The compound results in decreased activity of protein:
- ABCB1 (PMID 10997946)

Interactions in context:
- deoxynivalenol inhibits the reaction [the compound inhibits the reaction [ABCB1 protein results in increased export of calcein AM]] (PMID 29174985)
- the compound inhibits the reaction [ABCB1 protein results in decreased susceptibility to Doxorubicin] (PMID 17947497)
- the compound inhibits the reaction [ABCB1 protein results in decreased susceptibility to N-caproylsphingosine] (PMID 21436125)
- the compound inhibits the reaction [ABCB1 protein results in decreased uptake of Doxorubicin] (PMID 17947497)
- the compound inhibits the reaction [ABCB1 protein results in increased export of calcein AM] (PMID 29174985)
- the compound inhibits the reaction [ABCB1 protein results in increased export of Daunorubicin] (PMID 9815696)
- the compound inhibits the reaction [ABCB1 protein results in increased export of Diazinon] (PMID 16221533)
- the compound inhibits the reaction [ABCB1 protein results in increased export of Paraquat] (PMID 25015657)
- the compound inhibits the reaction [ABCB1 protein results in increased secretion of Aldosterone] (PMID 22464980)
- the compound inhibits the reaction [ABCB1 protein results in increased secretion of Beclomethasone] (PMID 22464980)
- the compound inhibits the reaction [ABCB1 protein results in increased secretion of Dexamethasone] (PMID 22464980)
- the compound inhibits the reaction [ABCB1 protein results in increased secretion of Fluticasone] (PMID 22464980)
- the compound inhibits the reaction [ABCB1 protein results in increased secretion of Hydrocortisone] (PMID 22464980)
- the compound inhibits the reaction [ABCB1 protein results in increased secretion of Methylprednisolone] (PMID 22464980)
- the compound inhibits the reaction [ABCB1 protein results in increased secretion of Prednisone] (PMID 22464980)
- the compound inhibits the reaction [ABCB1 protein results in increased susceptibility to NSC73306] (PMID 21721528)
- the compound inhibits the reaction [ABCB1 protein results in increased transport of Bisoprolol] (PMID 16671962)
- the compound inhibits the reaction [ABCB1 protein results in increased transport of Carvedilol] (PMID 16671962)
- the compound inhibits the reaction [ABCB1 protein results in increased transport of Digoxin] (PMID 16671962, 30790579)
- the compound inhibits the reaction [ABCB1 protein results in increased transport of Sotalol] (PMID 16671962)
- the compound inhibits the reaction [ABCB1 protein results in increased transport of trospium chloride] (PMID 25466967)
- the compound inhibits the reaction [[[Tretinoin co-treated with romidepsin] results in increased expression of ABCB1 mRNA] which results in decreased susceptibility to Doxorubicin] (PMID 16223781)
- [the compound results in decreased activity of ABCB1 protein] which results in decreased transport of Digoxin (PMID 10997946)
- [the compound results in decreased activity of ABCB1 protein] which results in decreased transport of Xanthenes (PMID 21436125)
- [the compound results in decreased activity of ABCB1 protein] which results in increased susceptibility to Paclitaxel (PMID 18673531)
- the compound inhibits the reaction [Doxorubicin affects the localization of RELA protein] (PMID 17097285)

Effects on cell and tissue processes:
- the compound promotes the reaction [ABCB1 protein affects apoptotic process], in Blood Cells (PMID 10779437)
- the compound inhibits the reaction [ABCB1 protein inhibits the reaction [Paclitaxel results in decreased cell population proliferation]], in 3T3 Cells (PMID 25268938)
- the compound promotes the reaction [Doxorubicin results in decreased cellular metabolic process], in A549 Cells (PMID 35478211)
- the compound promotes the reaction [Ethanol results in decreased cellular metabolic process], in A549 Cells (PMID 35478211)
- the compound promotes the reaction [Hydrogen Peroxide results in decreased cellular metabolic process], in A549 Cells (PMID 35478211)
- the compound affects doxorubicin transport, in Trophoblasts, Cell Line, Tumor (PMID 20020937)
- [the compound affects doxorubicin transport] which affects the localization of Doxorubicin, in Trophoblasts, Cell Line, Tumor (PMID 20020937)
- the compound promotes the reaction [Paraquat results in increased positive regulation of cell death], in Kidney Tubules, Proximal, Cell Line (PMID 25015657)
- the compound inhibits the reaction [Floxacillin results in increased protein modification process], in Liver, Hepatocytes, Cells, Cultured (PMID 36782357)
- the compound promotes the reaction [[Doxorubicin affects reactive oxygen species metabolic process] which results in increased abundance of Reactive Oxygen Species], in A549 Cells, Intracellular Space (PMID 35478211)
- the compound promotes the reaction [[Ethanol affects reactive oxygen species metabolic process] which results in increased abundance of Reactive Oxygen Species], in A549 Cells, Intracellular Space (PMID 35478211)
- the compound promotes the reaction [[Hydrogen Peroxide affects reactive oxygen species metabolic process] which results in increased abundance of Reactive Oxygen Species], in A549 Cells, Intracellular Space (PMID 35478211)
- the compound promotes the reaction [[titanium dioxide affects reactive oxygen species metabolic process] which results in increased abundance of Reactive Oxygen Species], in A549 Cells (PMID 33766574)
- the compound promotes the reaction [[titanium dioxide affects reactive oxygen species metabolic process] which results in increased abundance of Reactive Oxygen Species], in HeLa Cells (PMID 33766574)

Compound: valspodar (MeSH C070272)
